EC 4.1.1.73: tartrate decarboxylase

Other names: (R,R)-tartrate carboxy-lyase
Class: Lyases (EC 4.-.-.-) > Carbon-carbon lyases (EC 4.1.-.-) > Carboxy-lyases (EC 4.1.1.-)
Reaction catalysed:
- (2R,3R)-tartrate + H(+) = (R)-glycerate + CO2
Rhea reactions: (2R,3R)-tartrate + H(+) = (R)-glycerate + CO2 (RHEA:13317)
Cofactors recorded on its proteins: Mg(2+) (7), Mn(2+) (7), K(+) (7)
Pathways recorded on its proteins:
- Carbohydrate acid metabolism; tartrate degradation; 2-hydroxy-3-oxosuccinate from L-tartrate (6)
- Carbohydrate acid metabolism; tartrate degradation; 2-hydroxy-3-oxosuccinate from meso-tartrate (6)
- Carbohydrate acid metabolism; tartrate degradation; D-glycerate from L-tartrate (6)

Swiss-Prot proteins (7 in 3 organisms):
- Bacillus subtilis (strain 168): ycsA (P42958)
- Gillisella vitis (Agrobacterium vitis): ttuC (Q44471), ttuC (P70787), ttuC' (O34296), ttuC' (P70792), ttuC' (O34295)
- Pseudomonas putida (Arthrobacter siderocapsulatus): Q51945
